MNXR157742: reaction in the MetaNetX namespace

Reaction: Gamma-gamma-se-methylselenocysteine + TRNA charged with amino acids for peptide synthesis = 5-l-glutamyl-peptide + Se-methylselenocysteine
Not balanced or not checked.
Compounds:
- Gamma-gamma-se-methylselenocysteine (MNXM1093037; biggM:gglusem)
- TRNA charged with amino acids for peptide synthesis (MNXM729069; biggM:peptide)
- 5-l-glutamyl-peptide (MNXM1093048; biggM:glu5pept)
- Se-methylselenocysteine (MNXM1094125; biggM:smscys)

The same reaction in each source database:
- BiGG GGTP2: TRNA charged with amino acids for peptide synthesis + Gamma-gamma-se-methylselenocysteine = 5-l-glutamyl-peptide + Se-methylselenocysteine
